Synthesis of dolichyl-phosphate mannose

Organism: Homo sapiens
Source: Reactome R-HSA-162699; GO: dolichol-linked oligosaccharide biosynthetic process (GO:0006488)

Dolichyl-phosphate-mannose (DPM, DOLPman) is the donor of mannose groups in the synthesis of the dolichyl pyrophosphate-linked precursor oligosaccharide in asparagine-linked glycosylation, in the synthesis of the glycosyl phosphatidylinositol (GPI) anchor precursor, in protein O-mannosylation and in protein C-mannosylation. Its synthesis proceeds in two steps. First, cytosolic GDP-mannose reacts with dolichyl phosphate exposed on the cytosolic face of the endoplasmic reticulum membrane to form DPM with its mannose moiety oriented toward the cytosol. The DPM molecule then flips in the endoplasmic reticulum membrane, so that its mannose moiety is in the endoplasmic reticulum lumen, accessible to the enzymes that catalyze its transfer to growing glycolipids and glycoproteins (Kinoshita and Inoue, 2000; Maeda et al, 2000).
PMID: 10835346, 11102867

Part of: Post-translational modification: synthesis of GPI-anchored proteins; Synthesis of substrates in N-glycan biosythesis

Steps in order:

Step 1: dolichyl phosphate + GDP-alpha-D-mannose -> dolichyl phosphate D-mannose
Inputs: GDP-Man [cytosol] + DOLP [cytoplasmic side of endoplasmic reticulum membrane]
Outputs: DOLP-Man [cytoplasmic side of endoplasmic reticulum membrane] + GDP [cytosol]
Catalysed by: DPM1:DPM2:DPM3 [endoplasmic reticulum membrane], dolichyl-phosphate beta-D-mannosyltransferase activity (active unit: DPM1) (EC 2.4.1.83)
Cytosolic GDP-mannose reacts with dolichyl phosphate in the endoplasmic reticulum membrane to form dolichyl phosphate D-mannose (DOLPman). The reaction is catalysed by dolichyl-phosphate mannosyltransferase, a heterotrimeric protein embedded in the endoplasmic reticulum membrane. The first subunit of the heterotrimer (DPM1) appears to be the actual catalyst, and the other two subunits appear to stabilise it (Maeda et al. 2000).
Where:
  GDP-Man = GDP-alpha-D-mannose(2-)
  DOLP = dolichyl phosphate(2-)
  DOLP-Man = dolichyl beta-D-mannosyl phosphate(1-)
  DPM1:DPM2:DPM3 = complex of DPM1, DPM3, DPM2
PMID: 10835346
Leads to: step 2

Step 2: Reorientation of dolichyl phosphate D-mannose in the endoplasmic reticulum membrane
Inputs: DOLP-Man [cytoplasmic side of endoplasmic reticulum membrane]
Outputs: DOLP-Man [lumenal side of endoplasmic reticulum membrane]
Dolichyl phosphate D-mannose (DOLPman) is flipped in the endoplasmic reticulum membrane so that its mannose moiety is oriented inwards, towards the endoplasmic reticulum lumen, where it is accessible to transferases catalyzing the synthesis of glycolipids and glycoproteins (Kinoshita & Inoue 2000).
PMID: 11102867
Leads on, in another pathway, to: (ethanolamineP) mannose (a1-4) glucosaminyl-acyl-PI + dolichol phosphate D-mannose -> mannose (a1-6) (ethanolamineP) mannose (a1-4) glucosaminyl-acyl-PI + dolichol phosphate (in Synthesis of glycosylphosphatidylinositol (GPI)); POMT1:POMT2 transfers Man from Dol-P-Man to DAG1(30-653) (in DAG1 core M1 glycosylations); glucosaminyl-acyl-PI + dolichol phosphate D-mannose -> mannose(al1-4)glucosaminyl-acyl-PI + dolichol phosphate (in Synthesis of glycosylphosphatidylinositol (GPI)); mannose (a1-6) (ethanolamineP) mannose (a1-4) glucosaminyl-acyl-PI + dolichol phosphate D-mannose -> mannose (a1-2) mannose (a1-6) (ethanolamineP) mannose (a1-4) glucosaminyl-acyl-PI + dolichol phosphate (in Synthesis of glycosylphosphatidylinositol (GPI))

Participating genes (3): DPM1, DPM2, DPM3